11-hydroxyvittatine (cpd32768) in ModelSEED biochemistry

formula C16H18NO4, charge 1, mass 287.315; SMILES O[C@@H]1C=C[C@@]23c4cc5c(cc4C[NH+](C[C@H]2O)[C@H]3C1)OCO5; InChIKey KWAOMPWGIIXDPH-NWLYGAKOSA-O

Synonyms: demethylhemanthamine

MetaCyc CPD-19447

Formed in:
- O2 + Vittatine + Reduced flavin <=> H2O + H+ + Flavin + 11-hydroxyvittatine (rxn43185)
Consumed in:
- S-Adenosyl-L-methionine + 11-hydroxyvittatine <=> S-Adenosyl-homocysteine + H+ + hemanthamine (rxn45312)